Cyp19a1 (MGI:MGI:88587)
Organism: Mus musculus
Type: Gene Ontology causal activity model

Annotated activities:
- Cyp19a1 acts causally upstream of or within testosterone biosynthetic process [PMID 9618522]
- Cyp19a1 acts causally upstream of or within female genitalia development [PMID 9618522]
- Cyp19a1 acts causally upstream of or within negative regulation of macrophage chemotaxis [PMID 25447050]
- Cyp19a1 acts causally upstream of or within uterus development [PMID 9618522]
- Cyp19a1 acts causally upstream of or within negative regulation of chronic inflammatory response [PMID 25447050]
- Cyp19a1 acts causally upstream of or within female gonad development [PMID 9618522]
- Cyp19a1 acts causally upstream of or within prostate gland growth (occurs in prostate gland) [PMID 11356695]
- Cyp19a1 acts causally upstream of or within androgen metabolic process (occurs in serum) [PMID 11356695]
- Cyp19a1 acts causally upstream of or within mammary gland development [PMID 9618522]
- Cyp19a1 has oxidoreductase activity, acting on paired donors, with incorporation or reduction of molecular oxygen, reduced flavin or flavoprotein as one donor, and incorporation of one atom of oxygen [PMID 7669221]